Organism: Arabidopsis thaliana
Source: PlantGSEA

Genes (40):
AT2G34020, AT2G46600, AT5G28900, CBL7, AT4G27790, AT2G44310, AT4G27280, CBL2, CP1, CBL9, CBL3, PSD2, AT1G03960, AT5G08580, AT4G13440, CBL6, CBL10, CRSH, AT1G54530, AT2G34030, PBP1, AT3G18430, AT1G53210, AT1G32410, CBL5,
AT5G28830, AT5G22760, CBL8, FASS, AT5G28850, MAP65-9, AT4G39420, AT1G54450, AT1G29020, AT4G32060, CBL1, AT5G44090, AT4G38810, SOS3, PSD3

Gene list: EF-HAND_CONTAINING_PROTEINS_GROUP_III
EF-hand containing proteins ,Group III
Collection: other
